GIP2 (SGD:S000000856)
GO-CAM causal activity model. Organism: Saccharomyces cerevisiae S288C.

Annotated activities:
- GIP2 acts in glycogen metabolic process [PMID 11973298]
- GIP2 has protein phosphatase regulator activity; input GLC7 [PMID 8754819]
Other statements:
- GIP2 (part of protein phosphatase type 1 complex) [PMID 8754819]